L-ascorbate degradation II (bacterial, aerobic) (MetaCyc pathway)

9 reactions in ModelSEED biochemistry, ordered through shared intermediates.

1. NAD + 3-Dehydro-L-gulonate <=> NADH + H+ + 2,3-Dioxo-L-gulonate
  3-Dehydro-L-gulonate:NAD+ 2-oxidoreductase, rxn01911; EC 1.1.1.130; dG'0 6.4 +/- 0.3 kcal/mol (eQuilibrator)
2. L-ribulose-5-phosphate <=> L-Xylulose 5-phosphate
  L-ribulose-5-phosphate 3-epimerase, rxn02321; EC 5.-.-.-, 5.1.3.1, 5.1.3.22; dG'0 0.2 +/- 0.2 kcal/mol (openTECR)
3. L-ribulose-5-phosphate <=> D-Xylulose5-phosphate
  L-ribulose-5-phosphate 4-epimerase, rxn04082; EC 5.1.3.4; dG'0 -0.1 +/- 0.1 kcal/mol (openTECR)
4. ATP + 3-Dehydro-L-gulonate <=> ADP + H+ + 3-keto-L-gulonate-6-phosphate
  ATP:3-dehydro-L-gulonate 6-phosphotransferase, rxn04930; EC 2.7.1.53; dG'0 -3.4 +/- 0.4 kcal/mol (eQuilibrator)
5. H+ + 3-keto-L-gulonate-6-phosphate => CO2 + L-Xylulose 5-phosphate
  3-dehydro-L-gulonate-6-phosphate carboxy-lyase, rxn04928; EC 4.1.1.85
6. dehydroascorbate (bicyclic form) => H+ + 2,3-Dioxo-L-gulonate
  dehydroascorbate hydrolase, rxn23210
7. dehydroascorbate (bicyclic form) => H2O + Dehydroascorbate
  RXN-12862.c, rxn23211
8. 2 H2O => H2O2 + L-Ascorbate + H+
  unnamed reaction, rxn42898; EC 1.11.1.11
9. H2O2 + L-Ascorbate + H+ => 2 H2O + Dehydroascorbate
  L-ascorbate:hydrogen-peroxide oxidoreductase, rxn00444; EC 1.11.1.11

Classes: L-Ascorbate Degradation; Carboxylate Degradation; Degradation/Utilization/Assimilation